Citric Acid Cycle in Escherichia coli HS
Subsystem of iEcHS_1320, a genome-scale metabolic model of Escherichia coli HS. It holds 14 reactions and 21 genes.

- 2-Demethylmenaquinol 8 + Fumarate → 2-Demethylmenaquinone 8 + Succinate in the cytosol. Fumarate reductase (EC 1.3.99.1), encoded by frdD and frdC and frdB and frdA. MetaNetX MNXR99639.
- ATP + CoA + Succinate ⇌ ADP + Phosphate + Succinyl-CoA in the cytosol. Succinyl-CoA synthetase (ADP-forming) (EC 6.2.1.5), encoded by sucC and sucD. Rhea 17664, 17663; KEGG R00405; MetaNetX MNXR104635.
- Fumarate + H2O ⇌ L-Malate in the cytosol. Fumarase (EC 4.2.1.2), encoded by fumA or fumC. Rhea 12463, 12461; KEGG R01082; MetaNetX MNXR99705.
- L-Malate + NAD+ ⇌ H+ + NADH + Oxaloacetate in the cytosol. Malate dehydrogenase (EC 1.1.1.37, 1.1.1.299), encoded by mdh. Rhea 21432, 21433; KEGG R00342; MetaNetX MNXR101439.
- Acetyl-CoA + H2O + Oxaloacetate → Citrate + CoA + H+ in the cytosol. Citrate synthase (EC 2.3.3.16, 2.3.3.1, 2.3.3.3), encoded by gltA. Rhea 16847, 16846; KEGG R00351; MetaNetX MNXR96920.
- Citrate ⇌ Cis-Aconitate + H2O in the cytosol. Aconitase (half-reaction A, Citrate hydro-lyase) (EC 4.2.1.3), encoded by acnB or acnA. Rhea 10230, 10229; KEGG R01325; MetaNetX MNXR95386.
- Cis-Aconitate + H2O ⇌ Isocitrate in the cytosol. Aconitase (half-reaction B, Isocitrate hydro-lyase) (EC 4.2.1.3), encoded by acnB or acnA. Rhea 22145, 22144; KEGG R01900; MetaNetX MNXR95387.
- Isocitrate + NADP+ ⇌ 2-Oxoglutarate + CO2 + NADPH in the cytosol. Isocitrate dehydrogenase (NADP) (EC 1.1.1.42), encoded by icd. Rhea 19629, 19630; KEGG R00267; MetaNetX MNXR100781.
- 2-Oxoglutarate + CoA + NAD+ → CO2 + NADH + Succinyl-CoA in the cytosol. 2-Oxogluterate dehydrogenase (EC 1.2.1.52, 2.3.1.61, 1.8.1.4, 1.2.4.2), encoded by lpdA and sucA and sucB. Rhea 27789, 27788; KEGG R08549; MetaNetX MNXR95655.
- Citrate → Acetate + Oxaloacetate in the cytosol. Citrate lyase (EC 4.1.3.6), encoded by (citF and citE and citD) and citX. Rhea 10763, 10762; KEGG R00362; MetaNetX MNXR96731.
- L-Malate + O2 ⇌ Hydrogen peroxide + Oxaloacetate in the cytosol. Malate oxidase (EC 1.1.5.4), no gene assigned. Rhea 10513, 10512; KEGG R00360; MetaNetX MNXR101715.
- L-Malate + Ubiquinone-8 → Oxaloacetate + Ubiquinol-8 in the cytosol. Malate dehydrogenase (ubiquinone 8 as acceptor), encoded by mqo. Rhea 29084, 29086; MetaNetX MNXR101440.
- L-Malate + Menaquinone 8 → Menaquinol 8 + Oxaloacetate in the cytosol. Malate dehydrogenase (menaquinone 8 as acceptor), encoded by mqo. Rhea 29090, 29089; MetaNetX MNXR101441.
- Fumarate + Menaquinol 8 → Menaquinone 8 + Succinate in the cytosol. Fumarate reductase, encoded by frdD and frdC and frdB and frdA. Rhea 29216, 29215; MetaNetX MNXR99637.

Genes: acnB, acnA, lpdA, sucA, sucB, gltA, citF, citE, citD, citX, frdD, frdC, frdB, frdA, fumA, fumC, icd, mdh, mqo, sucC, sucD